Candidate Homo sapiens genes, from OCR of the figure and alias matching: NONO, BDNF, GRB2

Caption: A hypothetical scheme illustrates the putative intracellular signaling cascades serving as the context for the data collected in the current study. SNP provides extracellular NO, which then stimlulates NE release from its synaptic stores. NE then binds its receptor (GPCR), thereby activating the cAMP-dependent protein kinase (PKA), which, in turn, phosphorylates CREB to transcribe BDNF. The neurotrophin is then packaged and secreted extracellularly to then bind its receptor, TrkB, in either an autocrine or paracrine fashion. Major signaling pathways (e.g., PI-3K and MAPK) are then activated, helping to promote neuronal survival through activation of survival-promoting genes, one of which, may be BDNF, which can then act in a positive feedback manner. But because neither l-NAME nor Hb decreased ERK1 phosphorylation, relative to that caused by NE alone, NE-induced ERK1 activation does not depend on NO signaling. Inside the cell, NOS produces NO, which, in our study, has a wide variety of possible fates: NO can diffuse out of the cell to activate NE release directly (as above) or through glutamate activation; NO can be sequestered by Hb, thereby decreasing its availability; NO can take part in what is thought to be its major cell survival signaling strategy by activating guanylate cyclase, producing cGMP and activating protein kinase G; NO can participate in the Ca2+-dependent activation of PI-3K, which can then phosphorylate Akt and/or cross-talk with the MAPK pathway via Ras activation, both leading to the promotion of neuronal survival; And, NO can be converted into a toxic intermediate, peroxynitrite (ONOO-), which can then bind TrkB to activate survival-promoting cascades. Alternatively, in removing NO, and therefore, ONOO-, it is possible that Hb and/or l-NAME take on anti-apoptotic roles via the increase in ERK1 phosphorylation. The NOS inhibitor, l-NAME, decreases intracellular NO, thereby decreasing PI-3K and subsequent cell survival-promoting effects (e.g., BDNF). The guanylate cyclase inhibitor, ODQ, prevented NE-simulated increases in BDNF expression in our experiments, suggesting that transcriptional activation via cGMP (e.g. through PKG or PI-3K) is an important source of BDNF. Our data suggests that ODQ also decreases P-ERK1 and subsequent cell survival-promoting effects, such as BDNF, possibly through the PI-3K-Ras-MAPK cross-talk pathway. ODQ did not decrease PI-3K, indicating that its activation is not cGMP-dependent and can be activated via the NE-GPCR-PKA-CREB-BDNF-TrkB route.
Paper: Nitric oxide signaling participates in norepinephrine-induced activity of neuronal intracellular survival pathways. Michael J. Chen, et al. Life Sci. ;81(16):1280-1290. PMC2435382, F11
Pathway figure: Hypothetical scheme illustrates the putative intracellular signaling cascades serving as the context for the data collected in the current study
